DCUN1D5 (Homo sapiens): relations recorded in Comparative Toxicogenomics Database
Pathway Commons computed the links between genes from records about chemicals. Many just mean that two genes share a chemical or a treatment in the cited papers.

DCUN1D5 has its state changed by AQP7 [PMID 11972053, 32406909]; AQP9 [PMID 11972053, 19341753, 32406909]; AS3MT [PMID 28537708, 32406909]; CTSL [PMID 23968587, 32406909]; GSTO1 [PMID 16930657, 32406909]; OGA; PNP [PMID 12928150, 19248796, 32406909]; SLCO1B1 [PMID 16479312, 32406909].
DCUN1D5 is affected by 17beta-estradiol [PMID 31614463]; 2-methylcholine [PMID 21179406]; FR900359 [PMID 37730182]; Resveratrol [PMID 23557933]; acrolein [PMID 32699268]; acrylamide [PMID 32763439]; aflatoxin B1 [PMID 27153756]; all-trans-retinoic acid [PMID 33167477]; alpha-pinene [PMID 32699268]; arsenite(3-) [PMID 32406909]; benzo[a]pyrene diol epoxide I [PMID 19150397]; crocidolite asbestos [PMID 29523930]; cyclosporin A [PMID 20106945]; doxorubicin [PMID 29803840]; enzyme inhibitor [PMID 23301498]; methylmercury chloride [PMID 28001369]; ochratoxin A [PMID 22124623]; ozone [PMID 32699268]; phenobarbital [PMID 19159669, 23091169]; quercitrin [PMID 25193878]; temozolomide [PMID 31758290]; valproic acid [PMID 23179753, 27188386, 29154799]; volatile organic compound [PMID 32699268].
DCUN1D5 is in a complex with G3BP1.